L-3-Aminobutyryl-CoA (cpd03104) in ModelSEED biochemistry

formula C25H40N8O17P3S, charge -3, mass 850.0; SMILES C[C@H]([NH3+])CC(=O)SCCNC(=O)CCNC(=O)[C@H](O)C(C)(C)COP(=O)([O-])OP(=O)([O-])OC[C@H]1O[C@@H](n2cnc3c(N)ncnc32)[C@H](O)[C@@H]1OP(=O)([O-])[O-]; InChIKey CCSDHAPTHIKZLY-VKBDFPRVSA-K

Synonyms: (3S)-3-aminobutanoyl-CoA; 3'-phosphonatoadenosine 5'-{3-[(3R)-4-{[3-({2-[(L-3-azaniumylbutanoyl)sulfanyl]ethyl}amino)-3-oxopropyl]amino}-3-hydroxy-2,2-dimethyl-4-oxobutyl] diphosphate}; L-3-aminobutanoyl-CoA trianion; L-3-aminobutanoyl-coenzyme A(3-)

KEGG C05231; ChEBI 57366

Formed in:
- Acetyl-CoA + (S)-5-Amino-3-oxohexanoate <=> Acetoacetate + L-3-Aminobutyryl-CoA (rxn40325)
Consumed in:
- L-3-Aminobutyryl-CoA <=> NH3 + Crotonyl-CoA (rxn02170, EC 4.3.1.14)
- 2-Oxoglutarate + L-3-Aminobutyryl-CoA <=> L-Glutamate + Acetoacetyl-CoA (rxn53047)